Target: MKRN1
Organism: Homo sapiens
Identifier: Q9UHC7
Protein name: E3 ubiquitin-protein ligase makorin-1

Regulation collected from pathway and interaction resources:
- BIRC6+RPS27A complex activates MKRN1 [SIGNOR; PMID 34199813]
- BIRC6+UBA52 complex activates MKRN1 [SIGNOR; PMID 34199813]
- BIRC6+UBB complex activates MKRN1 [SIGNOR; PMID 34199813]
- BIRC6+UBC complex activates MKRN1 [SIGNOR; PMID 34199813]
- RPS27A+UBE2A complex activates MKRN1 [SIGNOR; PMID 34199813]
- RPS27A+UBE2B complex activates MKRN1 [SIGNOR; PMID 34199813]
- RPS27A+UBE2C complex activates MKRN1 [SIGNOR; PMID 34199813]
- RPS27A+UBE2D1 complex activates MKRN1 [SIGNOR; PMID 34199813]
- RPS27A+UBE2D2 complex activates MKRN1 [SIGNOR; PMID 34199813]
- RPS27A+UBE2D3 complex activates MKRN1 [SIGNOR; PMID 34199813]
- RPS27A+UBE2D4 complex activates MKRN1 [SIGNOR; PMID 34199813]
- RPS27A+UBE2E1 complex activates MKRN1 [SIGNOR; PMID 34199813]
- RPS27A+UBE2E2 complex activates MKRN1 [SIGNOR; PMID 34199813]
- RPS27A+UBE2E3 complex activates MKRN1 [SIGNOR; PMID 34199813]
- RPS27A+UBE2G1 complex activates MKRN1 [SIGNOR; PMID 34199813]
- RPS27A+UBE2G2 complex activates MKRN1 [SIGNOR; PMID 34199813]
- RPS27A+UBE2H complex activates MKRN1 [SIGNOR; PMID 34199813]
- RPS27A+UBE2I complex activates MKRN1 [SIGNOR; PMID 34199813]
- RPS27A+UBE2J1 complex activates MKRN1 [SIGNOR; PMID 34199813]
- RPS27A+UBE2J2 complex activates MKRN1 [SIGNOR; PMID 34199813]
- RPS27A+UBE2K complex activates MKRN1 [SIGNOR; PMID 34199813]
- RPS27A+UBE2L3 complex activates MKRN1 [SIGNOR; PMID 34199813]
- RPS27A+UBE2L5 complex activates MKRN1 [SIGNOR; PMID 34199813]
- RPS27A+UBE2L6 complex activates MKRN1 [SIGNOR; PMID 34199813]
- RPS27A+UBE2M complex activates MKRN1 [SIGNOR; PMID 34199813]
- RPS27A+UBE2N complex activates MKRN1 [SIGNOR; PMID 34199813]
- RPS27A+UBE2NL complex activates MKRN1 [SIGNOR; PMID 34199813]
- RPS27A+UBE2Q1 complex activates MKRN1 [SIGNOR; PMID 34199813]
- RPS27A+UBE2Q2 complex activates MKRN1 [SIGNOR; PMID 34199813]
- RPS27A+UBE2R2 complex activates MKRN1 [SIGNOR; PMID 34199813]
- RPS27A+UBE2S complex activates MKRN1 [SIGNOR; PMID 34199813]
- RPS27A+UBE2T complex activates MKRN1 [SIGNOR; PMID 34199813]
- RPS27A+UBE2U complex activates MKRN1 [SIGNOR; PMID 34199813]
- RPS27A+UBE2V1 complex activates MKRN1 [SIGNOR; PMID 34199813]
- RPS27A+UBE2V2 complex activates MKRN1 [SIGNOR; PMID 34199813]
- RPS27A+UBE2W complex activates MKRN1 [SIGNOR; PMID 34199813]
- RPS27A+UBE2Z complex activates MKRN1 [SIGNOR; PMID 34199813]
- UBA52+UBE2A complex activates MKRN1 [SIGNOR; PMID 34199813]
- UBA52+UBE2B complex activates MKRN1 [SIGNOR; PMID 34199813]
- UBA52+UBE2C complex activates MKRN1 [SIGNOR; PMID 34199813]
- UBA52+UBE2D1 complex activates MKRN1 [SIGNOR; PMID 34199813]
- UBA52+UBE2D2 complex activates MKRN1 [SIGNOR; PMID 34199813]
- UBA52+UBE2D3 complex activates MKRN1 [SIGNOR; PMID 34199813]
- UBA52+UBE2D4 complex activates MKRN1 [SIGNOR; PMID 34199813]
- UBA52+UBE2E1 complex activates MKRN1 [SIGNOR; PMID 34199813]
- UBA52+UBE2E2 complex activates MKRN1 [SIGNOR; PMID 34199813]
- UBA52+UBE2E3 complex activates MKRN1 [SIGNOR; PMID 34199813]
- UBA52+UBE2G1 complex activates MKRN1 [SIGNOR; PMID 34199813]
- UBA52+UBE2G2 complex activates MKRN1 [SIGNOR; PMID 34199813]
- UBA52+UBE2H complex activates MKRN1 [SIGNOR; PMID 34199813]
- UBA52+UBE2I complex activates MKRN1 [SIGNOR; PMID 34199813]
- UBA52+UBE2J1 complex activates MKRN1 [SIGNOR; PMID 34199813]
- UBA52+UBE2J2 complex activates MKRN1 [SIGNOR; PMID 34199813]
- UBA52+UBE2K complex activates MKRN1 [SIGNOR; PMID 34199813]
- UBA52+UBE2L3 complex activates MKRN1 [SIGNOR; PMID 34199813]
- UBA52+UBE2L5 complex activates MKRN1 [SIGNOR; PMID 34199813]
- UBA52+UBE2L6 complex activates MKRN1 [SIGNOR; PMID 34199813]
- UBA52+UBE2M complex activates MKRN1 [SIGNOR; PMID 34199813]
- UBA52+UBE2N complex activates MKRN1 [SIGNOR; PMID 34199813]
- UBA52+UBE2NL complex activates MKRN1 [SIGNOR; PMID 34199813]
- UBA52+UBE2Q1 complex activates MKRN1 [SIGNOR; PMID 34199813]
- UBA52+UBE2Q2 complex activates MKRN1 [SIGNOR; PMID 34199813]
- UBA52+UBE2R2 complex activates MKRN1 [SIGNOR; PMID 34199813]
- UBA52+UBE2S complex activates MKRN1 [SIGNOR; PMID 34199813]
- UBA52+UBE2T complex activates MKRN1 [SIGNOR; PMID 34199813]
- UBA52+UBE2U complex activates MKRN1 [SIGNOR; PMID 34199813]
- UBA52+UBE2V1 complex activates MKRN1 [SIGNOR; PMID 34199813]
- UBA52+UBE2V2 complex activates MKRN1 [SIGNOR; PMID 34199813]
- UBA52+UBE2W complex activates MKRN1 [SIGNOR; PMID 34199813]
- UBA52+UBE2Z complex activates MKRN1 [SIGNOR; PMID 34199813]
- UBB+UBE2A complex activates MKRN1 [SIGNOR; PMID 34199813]
- UBB+UBE2B complex activates MKRN1 [SIGNOR; PMID 34199813]
- UBB+UBE2C complex activates MKRN1 [SIGNOR; PMID 34199813]
- UBB+UBE2D1 complex activates MKRN1 [SIGNOR; PMID 34199813]
- UBB+UBE2D2 complex activates MKRN1 [SIGNOR; PMID 34199813]
- UBB+UBE2D3 complex activates MKRN1 [SIGNOR; PMID 34199813]
- UBB+UBE2D4 complex activates MKRN1 [SIGNOR; PMID 34199813]
- UBB+UBE2E1 complex activates MKRN1 [SIGNOR; PMID 34199813]
- UBB+UBE2E2 complex activates MKRN1 [SIGNOR; PMID 34199813]
- UBB+UBE2E3 complex activates MKRN1 [SIGNOR; PMID 34199813]
- UBB+UBE2G1 complex activates MKRN1 [SIGNOR; PMID 34199813]
- UBB+UBE2G2 complex activates MKRN1 [SIGNOR; PMID 34199813]
- UBB+UBE2H complex activates MKRN1 [SIGNOR; PMID 34199813]
- UBB+UBE2I complex activates MKRN1 [SIGNOR; PMID 34199813]
- UBB+UBE2J1 complex activates MKRN1 [SIGNOR; PMID 34199813]
- UBB+UBE2J2 complex activates MKRN1 [SIGNOR; PMID 34199813]
- UBB+UBE2K complex activates MKRN1 [SIGNOR; PMID 34199813]
- UBB+UBE2L3 complex activates MKRN1 [SIGNOR; PMID 34199813]
- UBB+UBE2L5 complex activates MKRN1 [SIGNOR; PMID 34199813]
- UBB+UBE2L6 complex activates MKRN1 [SIGNOR; PMID 34199813]
- UBB+UBE2M complex activates MKRN1 [SIGNOR; PMID 34199813]
- UBB+UBE2N complex activates MKRN1 [SIGNOR; PMID 34199813]
- UBB+UBE2NL complex activates MKRN1 [SIGNOR; PMID 34199813]
- UBB+UBE2Q1 complex activates MKRN1 [SIGNOR; PMID 34199813]
- UBB+UBE2Q2 complex activates MKRN1 [SIGNOR; PMID 34199813]
- UBB+UBE2R2 complex activates MKRN1 [SIGNOR; PMID 34199813]
- UBB+UBE2S complex activates MKRN1 [SIGNOR; PMID 34199813]
- UBB+UBE2T complex activates MKRN1 [SIGNOR; PMID 34199813]
- UBB+UBE2U complex activates MKRN1 [SIGNOR; PMID 34199813]
- UBB+UBE2V1 complex activates MKRN1 [SIGNOR; PMID 34199813]
- UBB+UBE2V2 complex activates MKRN1 [SIGNOR; PMID 34199813]
- UBB+UBE2W complex activates MKRN1 [SIGNOR; PMID 34199813]
- UBB+UBE2Z complex activates MKRN1 [SIGNOR; PMID 34199813]
- UBC+UBE2A complex activates MKRN1 [SIGNOR; PMID 34199813]
- UBC+UBE2B complex activates MKRN1 [SIGNOR; PMID 34199813]
- UBC+UBE2C complex activates MKRN1 [SIGNOR; PMID 34199813]
- UBC+UBE2D1 complex activates MKRN1 [SIGNOR; PMID 34199813]
- UBC+UBE2D2 complex activates MKRN1 [SIGNOR; PMID 34199813]
- UBC+UBE2D3 complex activates MKRN1 [SIGNOR; PMID 34199813]
- UBC+UBE2D4 complex activates MKRN1 [SIGNOR; PMID 34199813]
- UBC+UBE2E1 complex activates MKRN1 [SIGNOR; PMID 34199813]
- UBC+UBE2E2 complex activates MKRN1 [SIGNOR; PMID 34199813]
- UBC+UBE2E3 complex activates MKRN1 [SIGNOR; PMID 34199813]
- UBC+UBE2G1 complex activates MKRN1 [SIGNOR; PMID 34199813]
- UBC+UBE2G2 complex activates MKRN1 [SIGNOR; PMID 34199813]
- UBC+UBE2H complex activates MKRN1 [SIGNOR; PMID 34199813]
- UBC+UBE2I complex activates MKRN1 [SIGNOR; PMID 34199813]
- UBC+UBE2J1 complex activates MKRN1 [SIGNOR; PMID 34199813]
- UBC+UBE2J2 complex activates MKRN1 [SIGNOR; PMID 34199813]
- UBC+UBE2K complex activates MKRN1 [SIGNOR; PMID 34199813]
- UBC+UBE2L3 complex activates MKRN1 [SIGNOR; PMID 34199813]
- UBC+UBE2L5 complex activates MKRN1 [SIGNOR; PMID 34199813]
- UBC+UBE2L6 complex activates MKRN1 [SIGNOR; PMID 34199813]
- UBC+UBE2M complex activates MKRN1 [SIGNOR; PMID 34199813]
- UBC+UBE2N complex activates MKRN1 [SIGNOR; PMID 34199813]
- UBC+UBE2NL complex activates MKRN1 [SIGNOR; PMID 34199813]
- UBC+UBE2Q1 complex activates MKRN1 [SIGNOR; PMID 34199813]
- UBC+UBE2Q2 complex activates MKRN1 [SIGNOR; PMID 34199813]
- UBC+UBE2R2 complex activates MKRN1 [SIGNOR; PMID 34199813]
- UBC+UBE2S complex activates MKRN1 [SIGNOR; PMID 34199813]
- UBC+UBE2T complex activates MKRN1 [SIGNOR; PMID 34199813]
- UBC+UBE2U complex activates MKRN1 [SIGNOR; PMID 34199813]
- UBC+UBE2V1 complex activates MKRN1 [SIGNOR; PMID 34199813]
- UBC+UBE2V2 complex activates MKRN1 [SIGNOR; PMID 34199813]
- UBC+UBE2W complex activates MKRN1 [SIGNOR; PMID 34199813]
- UBC+UBE2Z complex activates MKRN1 [SIGNOR; PMID 34199813]
- FOXP3 (Forkhead box protein P3) regulates transcription of MKRN1 [HTRIdb; PMID 20554955]
- hsa-miR-373-3p targets the mRNA of MKRN1 [miRecords; PMID 15685193]
- Binding partners, no direction known: EXOSC8 [HPRD, SPIKE; PMID 15231747, 17145710]; MKRN1 [BioGRID, HINT; PMID 32246348, 31640799]

Intercellular roles and location: intracellular